Automatic matches of the figure's words to Homo sapiens gene names (unchecked): EIF2A, ATF4, DDIT3, TNFRSF10B, PMAIP1

Caption: Summary of parthenolide-induced signaling pathway in NSCLC cell lines. Briefly, PTL induces ER stress response and eventually results in up-regulation of DDIT3 which could increase the expression of TNFRSF10B and PMAIP1 by binding to their promoter sites as a transcription factor. As the critical members of extrinsic and intrinsic apoptotic pathway respectively, TNFRSF10B and PMAIP1 consequently activate these two pathways to induce apoptosis in human lung cancer cells.
Paper: Parthenolide induces apoptosis via TNFRSF10B and PMAIP1 pathways in human lung cancer cells. Xiaofei Zhao, et al. J Exp Clin Cancer Res. 2014;33(1):3-3. PMC3892099, F8
Pathway figure: Summary of parthenolide-induced signaling pathway in NSCLC cell lines
